# 2-Methylnaphthalene + Fumarate <=> 2-Naphtylmethylsuccinic acid
KEGG reaction R06903

Equation
2-Methylnaphthalene + Fumarate <=> 2-Naphtylmethylsuccinic acid

Compounds
- Fumarate (C00122, C4H4O4)
- 2-Methylnaphthalene (C14098, C11H10)
- 2-Naphtylmethylsuccinic acid (C14115, C15H14O4)

Substrate-product pairs
- Fumarate / 2-Naphtylmethylsuccinic acid (RC01433)
- 2-Methylnaphthalene / 2-Naphtylmethylsuccinic acid (RC01434)

Pathways
- Naphthalene degradation (map00626)
- Microbial metabolism in diverse environments (map01120)
- Degradation of aromatic compounds (map01220)

Enzymes
- (EC 4.1.99.-)

Orthologs
- naphthyl-2-methylsuccinate synthase alpha subunit (nmsA, K01670)
- naphthyl-2-methylsuccinate synthase beta subunit (nmsB, K15567)
- naphthyl-2-methylsuccinate synthase gamma subunit (nmsC, K15568)

Comment
- naphthyl-2-methyl-succinate synthase
